EC 1.14.19.32: palmitoyl-CoA 14-(E/Z)-desaturase

Class: Oxidoreductases (EC 1.-.-.-) > Acting on paired donors, with incorporation or reduction of molecular oxygen. The oxygen incorporated need not be derived from O2 (EC 1.14.-.-) > With oxidation of a pair of donors resulting in the reduction of molecular oxygen to two molecules of water (EC 1.14.19.-)
Reaction catalysed:
- hexadecanoyl-CoA + 2 Fe(II)-[cytochrome b5] + O2 + 2 H(+) = (14E)-hexadecenoyl-CoA + 2 Fe(III)-[cytochrome b5] + 2 H2O
- hexadecanoyl-CoA + 2 Fe(II)-[cytochrome b5] + O2 + 2 H(+) = (14Z)-hexadecenoyl-CoA + 2 Fe(III)-[cytochrome b5] + 2 H2O
Rhea reactions: hexadecanoyl-CoA + 2 Fe(II)-[cytochrome b5] + O2 + 2 H(+) = (14E)-hexadecenoyl-CoA + 2 Fe(III)-[cytochrome b5] + 2 H2O (RHEA:46244); hexadecanoyl-CoA + 2 Fe(II)-[cytochrome b5] + O2 + 2 H(+) = (14Z)-hexadecenoyl-CoA + 2 Fe(III)-[cytochrome b5] + 2 H2O (RHEA:46248)
Comments:
- The enzyme, found in the moth Ostrinia furnacalis (Asian corn borer), produces a mixture of (E)- and (Z)- isomers.
- The products are subsequently truncated by partial beta-oxidation to a blend of 12(E/Z)-tetradec-12-enoyl-CoA, which are converted to the species-specific sex pheromones (E)- and (Z)-tetradec-12-enoyl acetates.
